Organism: Homo sapiens

Receptors in cell-cell communication lists:
- GRIA1 (Glutamate receptor 1): listed by OmniPath ligrecextra; PMID 24155668, 14612154
- GRIA2 (Glutamate receptor 2): listed by OmniPath ligrecextra; PMID 24155668, 14612154
- GRIA3 (Glutamate receptor 3): listed by OmniPath ligrecextra; PMID 24155668, 14612154
- GRIA4 (Glutamate receptor 4): listed by OmniPath ligrecextra; PMID 24155668, 14612154
- GRIK1 (Glutamate receptor ionotropic, kainate 1): listed by OmniPath ligrecextra; PMID 24155668, 14612154
- GRIK1+GRIK4: listed by OmniPath ligrecextra; PMID 31776169, 32594024, 24155668
- GRIK1+GRIK5: listed by OmniPath ligrecextra; PMID 31776169, 32594024, 24155668
- GRIK2 (Glutamate receptor ionotropic, kainate 2): listed by OmniPath ligrecextra; PMID 24155668, 14612154
- GRIK2+GRIK4: listed by OmniPath ligrecextra; PMID 31776169, 32594024, 24155668
- GRIK2+GRIK5: listed by OmniPath ligrecextra; PMID 31776169, 32594024, 24155668
- GRIK3 (Glutamate receptor ionotropic, kainate 3): listed by OmniPath ligrecextra; PMID 24155668, 14612154
- GRIK3+GRIK4: listed by OmniPath ligrecextra; PMID 31776169, 32594024, 24155668
- GRIK3+GRIK5: listed by OmniPath ligrecextra; PMID 31776169, 32594024, 24155668
- GRIN1+GRIN2A: listed by OmniPath ligrecextra; PMID 31776169, 32594024, 24155668
- GRIN1+GRIN2B: listed by OmniPath ligrecextra; PMID 31776169, 32594024, 24155668
- GRIN1+GRIN2C: listed by OmniPath ligrecextra; PMID 31776169, 32594024, 24155668
- GRIN1+GRIN2D: listed by OmniPath ligrecextra; PMID 31776169, 32594024, 24155668
- GRM1 (Metabotropic glutamate receptor 1): listed by OmniPath ligrecextra; PMID 24155668, 14612154
- GRM2 (Metabotropic glutamate receptor 2): listed by OmniPath ligrecextra; PMID 24155668, 14612154
- GRM3 (Metabotropic glutamate receptor 3): listed by OmniPath ligrecextra; PMID 24155668, 14612154
- GRM4 (Metabotropic glutamate receptor 4): listed by OmniPath ligrecextra; PMID 24155668, 14612154
- GRM5 (Metabotropic glutamate receptor 5): listed by OmniPath ligrecextra; PMID 24155668, 14612154
- GRM6 (Metabotropic glutamate receptor 6): listed by OmniPath ligrecextra; PMID 24155668, 14612154
- GRM7 (Metabotropic glutamate receptor 7): listed by OmniPath ligrecextra; PMID 24155668, 14612154
- GRM8 (Metabotropic glutamate receptor 8): listed by OmniPath ligrecextra; PMID 24155668, 14612154

Ligand: GLS+SLC1A1